# PCMTD1
Organism: Homo sapiens
Identifier: Q96MG8
Protein name: Protein-L-isoaspartate O-methyltransferase domain-containing protein 1

Regulation collected from pathway and interaction resources:
- MYC (Myc proto-oncogene protein) inhibits PCMTD1 [SPIKE; PMID 17093053]
- Signalling regulators without a cited paper, each acts on PCMTD1: ATM [SPIKE]
- FOXP3 (Forkhead box protein P3) regulates transcription of PCMTD1 [HTRIdb; PMID 20554955]

Intercellular roles and location: intracellular